A compound

Properties:
  Formula: C20H30O2
  Exact mass: 302.2246
  Mol weight: 302.45

Name of this compound: 17beta-Hydroxy-6alpha-methylandrost-4-en-3-one
KEGG compound C15184
Also called: 6alpha-Methyltestosterone

Cross-references:
  PubChem: 17396181
  ChEBI: 79701
  J-GLOBAL: J2.790.289H
